Relations of Homo sapiens TFAP2A in PhosphoSitePlus, through Pathway Commons

TFAP2A has its phosphorylation controlled by CSNK2A1 [PMID 21777522]; PRKAA2 [PMID 22561688, 27391154]; PRKACA [PMID 10037142, 18669648, 22617229, 24719451, 25850435, 27251275]; PRKD1 [PMID 18845787].